RHEA:25098: nucleoside-diphosphate kinase

Enzyme classification: EC 2.7.4.6, nucleoside-diphosphate kinase
Equation: UDP + ATP = UTP + ADP
Participants:
- UDP [UDP(3−)]: CHEBI:58223; formula C9H11N2O12P2, charge -3; SMILES O=c1ccn([C@@H]2O[C@H](COP(=O)([O-])OP(=O)([O-])[O-])[C@@H](O)[C@H]2O)c(=O)[nH]1
- ATP [ATP(4−)]: CHEBI:30616; formula C10H12N5O13P3, charge -4; SMILES Nc1ncnc2c1ncn2[C@@H]1O[C@H](COP(=O)([O-])OP(=O)([O-])OP(=O)([O-])[O-])[C@@H](O)[C@H]1O
- UTP [UTP(4−)]: CHEBI:46398; formula C9H11N2O15P3, charge -4; SMILES O=c1ccn([C@@H]2O[C@H](COP(=O)([O-])OP(=O)([O-])OP(=O)([O-])[O-])[C@@H](O)[C@H]2O)c(=O)[nH]1
- ADP [ADP(3−)]: CHEBI:456216; formula C10H12N5O10P2, charge -3; SMILES Nc1ncnc2c1ncn2[C@@H]1O[C@H](COP(=O)([O-])OP(=O)([O-])[O-])[C@@H](O)[C@H]1O
Reaction SMILES (left to right): O=C1C=CN([C@@H]2O[C@H](COP(=O)([O-])OP(=O)([O-])[O-])[C@@H](O)[C@H]2O)C(=O)N1.NC1=NC=NC2=C1N=CN2[C@@H]1O[C@H](COP(=O)([O-])OP(=O)([O-])OP(=O)([O-])[O-])[C@@H](O)[C@H]1O>>O=C1C=CN([C@@H]2O[C@H](COP(=O)([O-])OP(=O)([O-])OP(=O)([O-])[O-])[C@@H](O)[C@H]2O)C(=O)N1.NC1=NC=NC2=C1N=CN2[C@@H]1O[C@H](COP(=O)([O-])OP(=O)([O-])[O-])[C@@H](O)[C@H]1O
Status: approved, chemically balanced.
Cross-references: Reactome R-HSA-482619.5; EcoCyc UDPKIN-RXN; MetaCyc UDPKIN-RXN; Reactome R-HSA-482621.5; KEGG R00156
Specific form of: a ribonucleoside 5'-diphosphate + ATP = a ribonucleoside 5'-triphosphate + ADP (RHEA:18113)

Enzymes curated in Swiss-Prot (55 proteins, 28 organisms):
- Columba livia (Rock dove): NME4, Nucleoside diphosphate kinase D, mitochondrial (P87355; physiological direction left-to-right; experimental; PMID:9305928)
- Homo sapiens (Human): NME4, Nucleoside diphosphate kinase D, mitochondrial (O00746; physiological direction left-to-right; by similarity); NME6, Nucleoside diphosphate kinase 6, mitochondrial (O75414; physiological direction left-to-right; experimental; PMID:37770567); AK1, Adenylate kinase isoenzyme 1 (P00568; experimental; PMID:23416111); NME1, Nucleoside diphosphate kinase A (P15531; physiological direction left-to-right; experimental; PMID:19956735, PMID:23519676, PMID:33903070); NME2, Nucleoside diphosphate kinase B (P22392; physiological direction left-to-right; by similarity); AK4, Adenylate kinase 4, mitochondrial (P27144; experimental; PMID:23416111); NME3, Nucleoside diphosphate kinase C (Q13232; physiological direction left-to-right; experimental; PMID:30587587, PMID:39337255); AK9, Adenylate kinase 9 (Q5TCS8; experimental; PMID:23416111)
- Rattus norvegicus (Rat): Nme6, Nucleoside diphosphate kinase 6, mitochondrial (O88426; physiological direction left-to-right; by similarity); Nme2, Nucleoside diphosphate kinase B (P19804; physiological direction left-to-right; experimental; PMID:2832402); Ak1, Adenylate kinase isoenzyme 1 (P39069; by similarity); Nme1, Nucleoside diphosphate kinase A (Q05982; physiological direction left-to-right; experimental; PMID:7665595); Ak4, Adenylate kinase 4, mitochondrial (Q9WUS0; by similarity)
- Bos taurus (Bovine): AK1, Adenylate kinase isoenzyme 1 (P00570; by similarity); NME1, Nucleoside diphosphate kinase A (P52175; physiological direction left-to-right; by similarity); AK4, Adenylate kinase 4, mitochondrial (Q0VCP1; by similarity); NME2, Nucleoside diphosphate kinase B (Q3T0Q4; physiological direction left-to-right; by similarity)
- Canis lupus familiaris (Dog) (Canis familiaris): NME2, Nucleoside diphosphate kinase B (Q50KA8; physiological direction left-to-right; by similarity); NME1, Nucleoside diphosphate kinase A (Q50KA9; physiological direction left-to-right; by similarity)
- Cyprinus carpio (Common carp): ak1, Adenylate kinase isoenzyme 1 (P12115; by similarity)
- Danio rerio (Zebrafish) (Brachydanio rerio): nme6, Nucleoside diphosphate kinase 6, mitochondrial (Q6DI51; physiological direction left-to-right; by similarity); nme3, Nucleoside diphosphate kinase C (Q9PTF3; physiological direction right-to-left; by similarity)
- Gallus gallus (Chicken): AK1, Adenylate kinase isoenzyme 1 (P05081; by similarity)
- Macruronus magellanicus (Patagonian grenadier) (Macruronus novaezelandiae magellanicus): nme2, Nucleoside diphosphate kinase B (P85292; physiological direction left-to-right; by similarity)
- Macruronus novaezelandiae (Blue grenadier) (Macruronus novaezelandiae novaezelandiae): nme2, Nucleoside diphosphate kinase B (P85291; physiological direction left-to-right; by similarity)
- Merluccius australis australis (Austral hake): nme2, Nucleoside diphosphate kinase B (P85288; physiological direction left-to-right; by similarity)
- Merluccius bilinearis (Silver hake): nme2, Nucleoside diphosphate kinase B (P85290; physiological direction left-to-right; by similarity)
- Merluccius capensis (Shallow-water Cape hake) (Gadus merluccius): nme2, Nucleoside diphosphate kinase B (P85281; physiological direction left-to-right; by similarity)
- Merluccius gayi (South Pacific hake) (Merluccius gayi peruanus): nme2, Nucleoside diphosphate kinase B (P85286; physiological direction left-to-right; by similarity)
- Merluccius hubbsi (Argentine hake) (Merluccius gayi hubbsi): nme2, Nucleoside diphosphate kinase B (P85285; physiological direction left-to-right; by similarity)
- Merluccius merluccius (European hake): nme2, Nucleoside diphosphate kinase B (P85280; physiological direction left-to-right; by similarity)
- Merluccius paradoxus (Deep-water Cape hake) (Merluccius capensis paradoxus): nme2, Nucleoside diphosphate kinase B (P85284; physiological direction left-to-right; by similarity)
- Merluccius polli (Benguela hake) (Merluccius cadenati): nme2, Nucleoside diphosphate kinase B (P85283; physiological direction left-to-right; by similarity)
- Merluccius polylepis (Southern hake) (Merluccius australis polylepis): nme2, Nucleoside diphosphate kinase B (P85287; physiological direction left-to-right; by similarity)
- Merluccius productus (North Pacific hake) (Merlangus productus): nme2, Nucleoside diphosphate kinase B (P85289; physiological direction left-to-right; by similarity)
- Merluccius senegalensis (Senegalese hake) (Merluccius merluccius senegalensis): nme2, Nucleoside diphosphate kinase B (P85282; physiological direction left-to-right; by similarity)
- Mesocricetus auratus (Golden hamster): Ak1, Adenylate kinase isoenzyme 1 (P86195; by similarity)
- Mus musculus (Mouse): Ak9, Adenylate kinase 9 (G3UYQ4; by similarity); Nme6, Nucleoside diphosphate kinase 6, mitochondrial (O88425; physiological direction left-to-right; by similarity); Nme1, Nucleoside diphosphate kinase A (P15532; physiological direction left-to-right; by similarity); Nme2, Nucleoside diphosphate kinase B (Q01768; physiological direction left-to-right; by similarity); Ak1, Adenylate kinase isoenzyme 1 (Q9R0Y5; by similarity); Ak4, Adenylate kinase 4, mitochondrial (Q9WUR9; by similarity); Nme4, Nucleoside diphosphate kinase D, mitochondrial (Q9WV84; physiological direction left-to-right; by similarity); Nme3, Nucleoside diphosphate kinase C (Q9WV85; physiological direction right-to-left; by similarity)
- Oryctolagus cuniculus (Rabbit): AK1, Adenylate kinase isoenzyme 1 (P00569; by similarity)
- Pongo abelii (Sumatran orangutan) (Pongo pygmaeus abelii): AK4, Adenylate kinase 4, mitochondrial (Q5R421; by similarity); NME1, Nucleoside diphosphate kinase A (Q5RC56; physiological direction left-to-right; by similarity); NME2, Nucleoside diphosphate kinase B (Q5RFH3; physiological direction left-to-right; by similarity)
- Sus scrofa (Pig): AK1, Adenylate kinase isoenzyme 1 (P00571; by similarity); NME2, Nucleoside diphosphate kinase B (Q2EN76; physiological direction left-to-right; by similarity)
- Xenopus laevis (African clawed frog): nme3.S, Nucleoside diphosphate kinase C-A (A2VD68; physiological direction right-to-left; by similarity); nme3.L, Nucleoside diphosphate kinase C-B (Q66KP0; physiological direction right-to-left; by similarity)
- Xenopus tropicalis (Western clawed frog) (Silurana tropicalis): nme6, Nucleoside diphosphate kinase 6, mitochondrial (B3DL53; physiological direction left-to-right; by similarity)

Literature: PMID:33089641, PMID:1659321, PMID:23416111
